BioModels BIOMD0000000304: Plant1981_BurstingNerveCells

Organism: Aplysia
Publication: PMID 7252375
Annotated as: GO:0006816, GO:0006814, GO:0006813, GO:0019228

This a model from the article:
Bifurcation and resonance in a model for bursting nerve cells.
Plant RE J Math Biol1981 Jan; 11(1): 15-32 7252375,
Abstract:
In this paper we consider a model for the phenomenon of bursting in nerve cells. Experimental evidence indicates that this phenomenon is due to the interaction of multiple conductances with very different kinetics, and the model incorporates this evidence. As a parameter is varied the model undergoes a transition between two oscillatory waveforms; a corresponding transition is observed experimentally. After establishing the periodicity of the subcritical oscillatory solution, the nature of the transition is studied. It is found to be a resonance bifurcation, with the solution branching at the critical point to another periodic solution of the same period. Using this result a comparison is made between the model and experimental observations. The model is found to predict and allow an interpretation of these observations.
Also, look at http://www.scholarpedia.org/article/Plant_model


Species
- V: symbol V_membrane; initial -55
- h1: initial 0.9; CHEBI:29101
- x1: initial 0.27; CHEBI:29108
- n1: initial 0.03; CHEBI:29103
- c: initial 0.4; CHEBI:29108

Rules and equations
- Vs = a * V_membrane + b
- alpha_m = 0.1 * (50 - Vs) / (exp((50 - Vs) / 10) - 1)
- beta_m = 4 * exp((25 - Vs) / 18)
- m_infinity = alpha_m / (alpha_m + beta_m)
- alpha_h = 0.07 * exp((25 - Vs) / 20)
- beta_h = 1 / (exp((55 - Vs) / 10) + 1)
- h_infinity = alpha_h / (alpha_h + beta_h)
- tau_h = 12.5 / (alpha_h + beta_h)
- d(h1)/dt = (h_infinity - h1) / tau_h
- i_Na = g_I * m_infinity^3 * h1 * (V_I - V_membrane)
- x_infinity = 1 / (exp(0.15 * (-V_membrane - 50)) + 1)
- d(x1)/dt = (x_infinity - x1) / tau_x
- i_Ca = g_T * x1 * (V_I - V_membrane)
- alpha_n = 0.01 * (55 - Vs) / (exp((55 - Vs) / 10) - 1)
- beta_n = 0.125 * exp((45 - Vs) / 80)
- n_infinity = alpha_n / (alpha_n + beta_n)
- tau_n = 12.5 / (alpha_n + beta_n)
- d(n1)/dt = (n_infinity - n1) / tau_n
- i_K = g_K * n1^4 * (V_K - V_membrane)
- d(c)/dt = f * (K_c * x1 * (V_Ca - V_membrane) - c)
- i_K_Ca = g_K_Ca * c / (K_p + c) * (V_K - V_membrane)
- i_L = g_L * (V_L - V_membrane)
- d(V_membrane)/dt = i_Na + i_Ca + i_K + i_K_Ca + i_L

Parameters
V_I = 30; V_K = -75; V_L = -40; V_Ca = 140; g_I = 4; g_K = 0.3; g_T = 0.01; g_K_Ca = 0.03; g_L = 0.003; K_p = 0.5; K_c = 0.0085; f = 0.0003
tau_x = 235; a = 1.209; b = 78.714; g_Ca = 0.004